Developmental Biology

Organism: Homo sapiens
Source: Reactome R-HSA-1266738

Developmental biology seeks to understand the array of processes by which a fertilized egg gives rise to the diverse tissues of the adult body. Examples of several developmental processes have been annotated here. In the early embryo, transcriptional regulation of pluripotent stem cells, gastrulation (including NODAL signaling), and activation of HOX genes during differentiation are annotated. Annotations of later, more specialized processes include nervous system development, cardiogenesis, aspects of the roles of cell adhesion molecules in axonal guidance and myogenesis, transcriptional regulation in pancreatic beta cells, adipogenesis, transcriptional regulation of granulopoeisis, transcriptional regulation of testis differentiation, LGI-ADAM interactions, and keratinization.
Transitions between cell types and cell states in developmental and differentiation processes are annotated as developmental cell lineages.

Contains the pathways:
- Maternal to zygotic transition (MZT)
- Nervous system development
- Differentiation of T cells
- Gastrulation
- Myogenesis
- Transcriptional regulation of pluripotent stem cells
- Activation of HOX genes during differentiation
- Regulation of beta-cell development
- Keratinization
- MITF-M-regulated melanocyte development
- LGI-ADAM interactions
- Transcriptional regulation of testis differentiation
- Adipogenesis
- Signaling by NODAL
- Cardiogenesis
- Developmental Cell Lineages
- Kidney development
- Transcriptional regulation of granulopoiesis

Participating genes (sub-pathways included) (1444): ABL1, ABL2, ABLIM1, ABLIM2, ABLIM3, ACTB, ACTG1, ACTL6A, ACTR2, ACTR3, ACVR1B, ACVR1C, ACVR2A, ACVR2B, ADAM10, ADAM11, ADAM22, ADAM23, ADGRG6, ADGRV1, ADIPOQ, ADIRF, ADRM1, AGAP2, AGO1, AGO2, AGO3, AGO4, AGRN, AICDA, AIMP1, AIMP2, AJUBA, AKAP5, AKT1, AKT2, AKT3, ALCAM, ALX3, AMH, ANGPTL4, ANK1, ANK2, ANK3, AP2A1, AP2A2, AP2B1, AP2M1, AP2S1, APH1A, APH1B, AREG, ARHGAP35, ARHGAP39, ARHGEF11, ARHGEF12, ARHGEF28, ARHGEF7, ARID1A, ARID1B, ARPC1A, ARPC1B, ARPC2, ARPC3, ARPC4, ARPC5, ARTN, ASAH1, ASH2L, ATP6AP2, ATP6V0A1, ATP6V0B, ATP6V0C, ATP6V0D1, ATP6V0E1, ATP6V0E2, ATP6V1A, ATP6V1B2, ATP6V1C1, ATP6V1D, ATP6V1E1, ATP6V1F, ATP6V1G1, ATP6V1H, BATF, BCL2, BCL2A1, BCL7A, BCL7B, BCL7C, BIRC5, BIRC7, BLNC1, BMI1, BMP4, BMP7, BNIP2, BOC, BRCA1, BTG4, CACNA1C, CACNA1D, CACNA1G, CACNA1H, CACNA1I, CACNA1S, CACNB1, CACNB2, CACNB3, CACNB4, CACNG2, CACNG3, CACNG4, CACNG8, CAP1, CAP2, CAPN1, CAPNS1, CARM1, CASC3, CASP14, CBFB, CBX2, CBX4, CBX6, CBX8, CCL3, CCNB1, CCNC, CCND1, CCND3, CD24, CD36, CD72, CDC25B, CDC42, CDH1, CDH15, CDH2, CDH4, CDK19, CDK2, CDK4, CDK5, CDK5R1, CDK8, CDKN1A, CDKN2A, CDON, CDSN, CDX2, CEACAM1, CEBPA, CEBPB, CEBPD, CEBPE, CELA2A, CER1, CFC1, CFL1, CHD3, CHD4, CHD9, CHL1, CIDEA, CLASP1, CLASP2, CLDN7, CLTA, CLTB, CLTC, CLTCL1, CNOT1, CNOT10, CNOT11, CNOT12, CNOT2, CNOT3, CNOT4, CNOT6, CNOT6L, CNOT7, CNOT8, CNOT9, CNTN1, CNTN2, CNTN6, CNTNAP1, COL4A1, COL4A2, COL4A3, COL4A4, COL4A5, COL6A1, COL6A2, COL6A3, COL6A5, COL6A6, COL9A1, COL9A2, COL9A3, COX7A1, CPEB1, CREB1, CREBBP, CRIPTO, CRIPTO3, CRMP1, CSF1, CSF3R, CSNK2A1, CSNK2A2, CSNK2B, CSTA, CTCF, CTNNA1, CTNNA2, CTNNB1, CUL2, CXCL12, CXCR3, CXCR4, CYP51A1, DAB1, DAG1, DAND5, DARS1, DCC, DCT, DCX, DEANR1, DEK, DHH, DIAPH1, DICER1, DIO2, DIS3L2, DKK1, DLG1, DLG3, DLG4, DLL1, DLL3, DLX5, DMRT1, DNM1, DNM2, DNM3, DOCK1, DOK1, DOK2, DOK4, DOK5, DOK6, DPF1, DPF2, DPF3, DPPA2, DPPA3, DPPA4, DPY30, DPYSL2, DPYSL3, DPYSL4, DPYSL5, DRAP1, DRP2, DSC1, DSC2, DSC3, DSCAM, DSCAML1, DSG1, DSG2, DSG3, DSG4, DSP, DUX4, DUXA, DUXB, E2F1, EBF1, EBF2, EDIL3, EDN1, EDN3, EDNRB, EED, EEF1E1, EFNA1, EFNA2, EFNA3, EFNA4, EFNA5, EFNB1, EFNB2, EFNB3, EGF, EGFR, EGR2, EIF4A1, EIF4A2, EIF4A3, EIF4B, EIF4E, EIF4G1, ELL2, ELOB, ELOC, ELOVL3, EMX2, ENAH, EOMES, EP300, EPAS1, EPHA1, EPHA10, EPHA2, EPHA3, EPHA4, EPHA5, EPHA6, EPHA7, EPHA8, EPHB1, EPHB2, EPHB3, EPHB4, EPHB6, EPRS1, ERBB2, ETF1, ETS1, EVL, EVPL, EYA1, EZH2, EZR, FABP4, FAM120B, FARP2, FAU, FES, FGF10, FGF2, FGF4, FGF7, FGF8, FGF9, FGFR1, FLG, FLI1, FLRT3, FN1, FOS, FOXA1, FOXA2, FOXA3, FOXC1, FOXC2, FOXD3, FOXF1, FOXH1, FOXL2, FOXO1, FOXO3, FOXO4, FOXP1, FRS2, FURIN, FYN, GAB1, GAB2, GAP43, GATA2, GATA3, GATA4, GATA6, GATA6-AS1, GATAD2A, GATAD2B, GBX2, GCK, GDF1, GDNF, GFI1, GFRA1, GFRA2, GFRA3, GFRA4, GIT1, GJB1, GMPR, GPC1, GPR143, GRB10, GRB2, GRB7, GREM1, GRIN1, GRIN2B, GSC, GSC-DT, GSK3B, GSPT1, GSPT2, GXYLT2, H1-8, H2AB1, H2AC14, H2AC18, H2AC20, H2AC4, H2AC6, H2AC7, H2AJ, H2AX, H2AZ2, H2BC1, H2BC11, H2BC12, H2BC12L, H2BC13, H2BC14, H2BC15, H2BC17, H2BC21, H2BC26, H2BC3, H2BC4, H2BC5, H2BC9, H3-3A, H3C1, H3C15, H4C1, HAND1, HAND2, HDAC1, HDAC10, HDAC11, HDAC2, HDAC3, HDAC4, HDAC5, HDAC6, HDAC7, HDAC8, HDAC9, HELZ2, HES1, HES7, HEY1, HEY2, HHEX, HIF3A, HINT1, HIRA, HJV, HMGCR, HNF1A, HNF1B, HNF4A, HNF4G, HNRNPU, HOXA1, HOXA11, HOXA2, HOXA3, HOXA4, HOXA6, HOXB1, HOXB2, HOXB3, HOXB4, HOXC11, HOXC4, HOXD1, HOXD11, HOXD3, HOXD4, HRAS, HSP90AA1, HSP90AB1, HSPA8, IAPP, IARS1, ID1, ID4, IFNG, IHH, IL12RB2, IL13, IL4, IL4R, IL5, IL6R, INS, INSM1, IRF4, IRS2, IRX1, IRX2, ISL1, ITGA1, ITGA10, ITGA2, ITGA2B, ITGA5, ITGA8, ITGA9, ITGAV, ITGB1, ITGB3, ITSN1, IVL, J01866, JAG1, JUN, JUP, KALRN, KARS1, KAT2A, KAT2B, KAT5, KAZN, KCNQ2, KCNQ3, KDM1B, KDM4B, KDM4C, KDM4E, KDM5A, KDM5B, KDM6A, KDM6B, KIF4A, KIF4B, KIT, KITLG, KLF13, KLF4, KLF5, KLK12, KLK13, KLK14, KLK5, KLK8, KMT2A, KMT2C, KMT2D, KPNA2, KRAS, KRT1, KRT10, KRT12, KRT13, KRT14, KRT15, KRT16, KRT17, KRT18, KRT19, KRT2, KRT20, KRT23, KRT24, KRT25, KRT26, KRT27, KRT28, KRT3, KRT31, KRT32, KRT33A, KRT33B, KRT34, KRT35, KRT36, KRT37, KRT38, KRT39, KRT4, KRT40, KRT5, KRT6A, KRT6B, KRT6C, KRT7, KRT71, KRT72, KRT73, KRT74, KRT75, KRT76, KRT77, KRT78, KRT79, KRT8, KRT80, KRT81, KRT82, KRT83, KRT84, KRT85, KRT86, KRT9, KRTAP1-1, KRTAP1-3, KRTAP1-4, KRTAP1-5, KRTAP10-1, KRTAP10-10, KRTAP10-11, KRTAP10-12, KRTAP10-2, KRTAP10-3, KRTAP10-4, KRTAP10-5, KRTAP10-6, KRTAP10-7, KRTAP10-8, KRTAP10-9, KRTAP11-1, KRTAP12-1, KRTAP12-2, KRTAP12-3, KRTAP12-4, KRTAP13-1, KRTAP13-2, KRTAP13-3, KRTAP13-4, KRTAP15-1, KRTAP16-1, KRTAP17-1, KRTAP19-1, KRTAP19-2, KRTAP19-3, KRTAP19-4, KRTAP19-5, KRTAP19-6, KRTAP19-7, KRTAP19-8, KRTAP2-1, KRTAP2-2, KRTAP2-3, KRTAP2-4, KRTAP20-1, KRTAP20-2, KRTAP21-1, KRTAP21-2, KRTAP21-3, KRTAP22-1, KRTAP23-1, KRTAP24-1, KRTAP25-1, KRTAP26-1, KRTAP27-1, KRTAP29-1, KRTAP3-1, KRTAP3-2, KRTAP3-3, KRTAP4-1, KRTAP4-11, KRTAP4-2, KRTAP4-3, KRTAP4-4, KRTAP4-5, KRTAP4-6, KRTAP4-7, KRTAP4-8, KRTAP4-9, KRTAP5-1, KRTAP5-10, KRTAP5-11, KRTAP5-2, KRTAP5-3, KRTAP5-4, KRTAP5-5, KRTAP5-6, KRTAP5-7, KRTAP5-8, KRTAP5-9, KRTAP6-1, KRTAP6-2, KRTAP6-3, KRTAP8-1, KRTAP9-1, KRTAP9-2, KRTAP9-3, KRTAP9-4, KRTAP9-6, KRTAP9-7, KRTAP9-8, KRTAP9-9, L1CAM, LAMA1, LAMA2, LAMA3, LAMA4, LAMA5, LAMB1, LAMB2, LAMB3, LAMC1, LAMC2, LAMC3, LARS1, LCE1A, LCE1B, LCE1C, LCE1D, LCE1E, LCE1F, LCE2A, LCE2B, LCE2C, LCE2D, LCE3A, LCE3B, LCE3C, LCE3D, LCE3E, LCE4A, LCE5A, LCE6A, LDB1, LEF1, LEFTY1, LEFTY2, LELP1, LEP, LEUTX, LFNG, LGI1, LGI2, LGI3, LGI4, LHX1, LHX2, LHX3, LHX4, LHX9, LIG1, LIMK1, LIMK2, LIN28A, LIPJ, LIPK, LIPM, LIPN, LORICRIN, LPL, LYN, LYPLA2, M11167, MAF, MAFA, MAFB, MAG, MAGOH, MAGOHB, MAML1, MAML2, MAML3, MAMLD1, MAP2K1, MAP2K2, MAP2K6, MAPK1, MAPK11, MAPK12, MAPK14, MAPK3, MAPK7, MARK3, MARS1, MBD3, MBP, MC1R, MC3R, MC4R, MC5R, MCM2, MCM5, MECOM, MED1, MED10, MED11, MED12, MED12L, MED13, MED13L, MED14, MED15, MED16, MED17, MED18, MED19, MED20, MED21, MED22, MED23, MED24, MED25, MED26, MED27, MED28, MED29, MED30, MED31, MED4, MED6, MED7, MED8, MED9, MEF2A, MEF2B, MEF2C, MEF2D, MEIS1, MEN1, MESP1, MESP2, MET, METTL23, MIR211, MITF, MIXL1, MLANA, MLPH, MMP2, MMP9, MOV10, MPZ, MSGN1, MSI1, MSN, MSX1, MTA1, MTA2, MTA3, MYB, MYC, MYF5, MYF6, MYH10, MYH11, MYH14, MYH9, MYL12A, MYL12B, MYL6, MYL9, MYO10, MYO5A, MYO9B, MYOCD, MYOD1, MYOG, MYRIP, NAB1, NAB2, NANOG, NCAM1, NCAN, NCBP1, NCBP2, NCK1, NCK2, NCOA1, NCOA2, NCOA3, NCOA6, NCOR1, NCOR2, NCSTN, NELL2, NEO1, NEUROD1, NEUROG3, NFASC, NFATC1, NFATC2, NFKB1, NGEF, NKX2-2, NKX2-5, NKX6-1, NOBOX, NODAL, NOG, NOTCH1, NOTCH2, NOTO, NPM2, NPNT, NR2F2, NR5A1, NR5A2, NR6A1, NRAS, NRCAM, NRP1, NRP2, NRTN, NTN1, NTN3, NTN4, NUMB, OCLN, ONECUT1, ONECUT3, OSR1, OTX2, PABPC1, PABPN1, PABPN1L, PADI6, PAGR1, PAIP1, PAIP2, PAK1, PAK2, PAK3, PAK4, PAK5, PAK6, PAX2, PAX3, PAX4, PAX6, PAX7, PAX8, PAXIP1, PBX1, PCDH19, PCGF2, PCK1, PCSK6, PDLIM7, PDX1, PERP, PFN1, PFN2, PHC1, PHC2, PHC3, PI3, PIAS2, PIK3CA, PIK3CB, PIK3CD, PIK3R1, PIK3R2, PIK3R3, PIP5K1C, PITPNA, PKLR, PKNOX1, PKP1, PKP2, PKP3, PKP4, PLAC8, PLCG1, PLIN1, PLK1, PLXNA1, PLXNA2, PLXNA3, PLXNA4, PLXNB1, PLXNB3, PLXNC1, PLXND1, PMEL, PML, PMP22, POLR2A, POLR2B, POLR2C, POLR2D, POLR2E, POLR2F, POLR2G, POLR2H, POLR2I, POLR2J, POLR2K, POLR2L, POMC, POU2F1, POU2F2, POU3F1, POU3F2, POU3F3, POU5F1, PPARA, PPARG, PPARGC1A, PPARGC1B, PPL, PPP3CB, PRDM14, PRDM16, PRKACA, PRKACB, PRKACG, PRKAR2A, PRKCA, PRKCQ, PRL, PRM1, PRM2, PRNP, PRSS8, PRX, PSEN1, PSEN2, PSENEN, PSMA1, PSMA2, PSMA3, PSMA4, PSMA5, PSMA6, PSMA7, PSMB1, PSMB2, PSMB3, PSMB4, PSMB5, PSMB6, PSMB7, PSMC1, PSMC2, PSMC3, PSMC4, PSMC5, PSMC6, PSMD1, PSMD11, PSMD12, PSMD13, PSMD14, PSMD2, PSMD3, PSMD6, PSMD7, PSMD8, PSPN, PTF1A, PTGDS, PTK2, PTPN11, PTPRA, PTPRC, PXDN, PXN, QARS1, RAB27A, RAC1, RAD50, RANBP9, RAP1GAP, RARA, RARB, RARG, RARS1, RASA1, RBBP4, RBBP5, RBBP7, RBM8A, RBPJ, RBX1, RDX, RELA, RELN, RET, RFX6, RGMA, RGMB, RHOA, RHOB, RHOC, RING1, RIPPLY2, RND1, RNF2, RNPS1, ROBO1, ROBO2, ROBO3, ROBO3.1, ROCK1, ROCK2, RPL10, RPL10A, RPL10L, RPL11, RPL12, RPL13, RPL13A, RPL14, RPL15, RPL17, RPL18, RPL18A, RPL19, RPL21, RPL22, RPL22L1, RPL23, RPL23A, RPL24, RPL26, RPL26L1, RPL27, RPL27A, RPL28, RPL29, RPL3, RPL30, RPL31, RPL32, RPL34, RPL35, RPL35A, RPL36, RPL36A, RPL36AL, RPL37, RPL37A, RPL38, RPL39, RPL39L, RPL3L, RPL4, RPL41, RPL5, RPL6, RPL7, RPL7A, RPL8, RPL9, RPLP0, RPLP1, RPLP2, RPS10, RPS11, RPS12, RPS13, RPS14, RPS15, RPS15A, RPS16, RPS17, RPS18, RPS19, RPS2, RPS20, RPS21, RPS23, RPS24, RPS25, RPS26, RPS27, RPS27A, RPS27L, RPS28, RPS29, RPS3, RPS3A, RPS4X, RPS4Y1, RPS4Y2, RPS5, RPS6, RPS6KA1, RPS6KA2, RPS6KA3, RPS6KA4, RPS6KA5, RPS6KA6, RPS7, RPS8, RPS9, RPSA, RPTN, RRAS, RUNX1, RUNX3, RXRA, SALL1, SALL4, SATB1, SCD5, SCMH1, SCN10A, SCN11A, SCN1A, SCN1B, SCN2A, SCN2B, SCN3A, SCN3B, SCN4A, SCN4B, SCN5A, SCN7A, SCN8A, SCN9A, SDC2, SDCBP, SEM1, SEMA3A, SEMA3E, SEMA4A, SEMA4D, SEMA5A, SEMA6A, SEMA6D, SEMA7A, SERPINE1, SH3GL2, SH3KBP1, SHANK3, SHC1, SHC3, SHH, SHTN1, SIAH1, SIAH2, SIN3A, SIRT1, SIX1, SIX2, SLC2A2, SLC2A4, SLIT1, SLIT2, SLIT3, SMAD1, SMAD2, SMAD3, SMAD4, SMARCA2, SMARCA4, SMARCB1, SMARCC1, SMARCC2, SMARCD1, SMARCD2, SMARCD3, SMARCE1, SMYD1, SNAI1, SNAI2, SNW1, SOS1, SOS2, SOX1, SOX10, SOX17, SOX2, SOX9, SPAG9, SPI1, SPINK5, SPINK6, SPINK9, SPRR1A, SPRR1B, SPRR2A, SPRR2B, SPRR2D, SPRR2E, SPRR2F, SPRR2G, SPRR3, SPTA1, SPTAN1, SPTB, SPTBN1, SPTBN2, SPTBN4, SPTBN5, SRC, SREBF1, SREBF2, SRF, SRGAP1, SRGAP2, SRGAP3, SRPK1, SRY, SS18, SS18L1, ST14, ST8SIA2, ST8SIA4, STAT1, STAT3, STAT4, STAT5A, STAT5B, STAT6, STPG4, STT3B, STX1A, STX1B, SUMO1, SUZ12, SYTL2, TAL1, TBL1X, TBL1XR1, TBPL2, TBX1, TBX2, TBX20, TBX21, TBX3, TBX5, TBX6, TBXT, TCF12, TCF3, TCF4, TCF7, TCF7L1, TCF7L2, TCHH, TEAD1, TEAD2, TEAD4, TERT, TET2, TET3, TFAP2A, TFAP2B, TFAP2C, TFDP1, TFDP2, TFE3, TFEB, TFEC, TGFA, TGFB1, TGM1, TGM5, TGS1, THRAP3, TIAM1, TLN1, TNF, TNFSF11, TNRC6A, TNRC6B, TNRC6C, TP53, TPRX1, TPRX2, TPRXL, TPST2, TREM2, TRIM33, TRIO, TRPC1, TRPC3, TRPC4, TRPC5, TRPC6, TRPC7, TRPM1, TSC22D1, TUBB4B, TUT4, TUT7, TYR, TYROBP, TYRP1, UBA52, UBB, UBC, UBE2I, UCP1, UHRF1, UNC5A, UNC5B, UNC5C, UNC5D, UNG, UPF2, UPF3A, UPF3B, USF1, USP33, UTRN, V00589, VASP, VAV2, VAV3, VLDLR, VTN, WASL, WDR5, WFDC2, WNT1, WNT10B, WNT11, WNT3A, WNT4, WNT9B, WT1, WWTR1, X03205, XPO1, YAP1, YES1, YWHAB, YWHAE, YWHAG, YWHAH, YWHAZ, YY1, ZEB1, ZEB2, ZFP36L2, ZFPM2, ZIC1, ZIC2, ZIC3, ZNF335, ZNF423, ZNF467, ZNF521, ZNF638, ZP2, ZSCAN10, ZSCAN4, ZSWIM8